EXOC3: innate immunity interactions
Curated in InnateDB. Organism: Homo sapiens.

EXOC3 physically interacts with EXOC4 (physical interaction). coimmunoprecipitation, epithelial cell, bronchial epithelium, PMID 17018283